Relations between molecules in a Homo sapiens pathway from PathBank.
The pairs below are inferred automatically from reactions and complexes. Any citations are for those, not for the pair itself.

- L-isoleucine is consumed under control of IARS1.
- L-isoleucine is used to produce adenosine 5'-monophosphate [PMID 911815, 1874447, 1998498, 2176490, 2785919, 3170595 and 23 more].
- IARS1 controls production of adenosine 5'-monophosphate.
- Found in complexes with one another: FAU, RACK1, RPL10, RPL10A, RPL11, RPL12, RPL13, RPL13A, RPL14, RPL15, RPL17, RPL18, RPL18A, RPL19, RPL21, RPL22, RPL23, RPL23A, RPL24, RPL26, RPL27, RPL27A, RPL28, RPL29, RPL3, RPL30, RPL31, RPL32, RPL34, RPL35, RPL35A, RPL36, RPL36A, RPL37, RPL37A, RPL38, RPL39, RPL4, RPL41, RPL5, RPL6, RPL7, RPL7A, RPL8, RPL9, RPLP0, RPLP1, RPLP2, RPS10, RPS11, RPS12, RPS13, RPS14, RPS15, RPS15A, RPS16, RPS17, RPS18, RPS19, RPS2, RPS20, RPS21, RPS23, RPS24, RPS25, RPS26, RPS27, RPS28, RPS29, RPS3, RPS3A, RPS4X, RPS5, RPS6, RPS7, RPS8, RPS9, RPSA, UBA52 [PMID 11960984, 12777385, 14681386, 14681455, 14743216, 15883184 and 7 more].
- Found in complexes with one another: FAU, RACK1, RPL10, RPL10A, RPL11, RPL12, RPL13, RPL13A, RPL14, RPL15, RPL17, RPL18, RPL18A, RPL19, RPL21, RPL22, RPL23, RPL23A, RPL24, RPL26, RPL27, RPL27A, RPL28, RPL29, RPL3, RPL30, RPL31, RPL32, RPL34, RPL35, RPL35A, RPL36, RPL36A, RPL37, RPL37A, RPL38, RPL39, RPL4, RPL41, RPL5, RPL6, RPL7, RPL7A, RPL8, RPL9P7, RPLP0, RPLP1, RPLP2, RPS10, RPS11, RPS12, RPS13, RPS14, RPS15, RPS15A, RPS16, RPS17, RPS18, RPS19, RPS2, RPS20, RPS21, RPS23, RPS24, RPS25, RPS26, RPS27, RPS28, RPS29, RPS3, RPS3A, RPS4X, RPS5, RPS6, RPS7, RPS8, RPS9, RPSA, UBA52 [PMID 12777385, 14681386, 14681455, 25901680, 26684695, 30075139 and 2 more].
- Found in complexes with one another: FAU, RACK1, RPL10, RPL10A, RPL11, RPL12, RPL13, RPL13A, RPL14, RPL15, RPL17, RPL18, RPL18A, RPL19, RPL21, RPL22, RPL23, RPL23A, RPL24, RPL26, RPL27, RPL27A, RPL28, RPL29, RPL3, RPL30, RPL31, RPL32, RPL34, RPL35, RPL35A, RPL36, RPL36A, RPL37, RPL37A, RPL38, RPL39, RPL4, RPL41, RPL5, RPL6, RPL7, RPL7A, RPL8, RPL9P8, RPLP0, RPLP1, RPLP2, RPS10, RPS11, RPS12, RPS13, RPS14, RPS15, RPS15A, RPS16, RPS17, RPS18, RPS19, RPS2, RPS20, RPS21, RPS23, RPS24, RPS25, RPS26, RPS27, RPS28, RPS29, RPS3, RPS3A, RPS4X, RPS5, RPS6, RPS7, RPS8, RPS9, RPSA, UBA52 [PMID 12777385, 14681386, 14681455, 25901680, 26684695, 30075139 and 2 more].

Genes (82): FAU, IARS1, RACK1, RPL10, RPL10A, RPL11, RPL12, RPL13, RPL13A, RPL14, RPL15, RPL17, RPL18, RPL18A, RPL19, RPL21, RPL22, RPL23, RPL23A, RPL24, RPL26, RPL27, RPL27A, RPL28, RPL29, RPL3, RPL30, RPL31, RPL32, RPL34, RPL35, RPL35A, RPL36, RPL36A, RPL37, RPL37A, RPL38, RPL39, RPL4, RPL41, RPL5, RPL6, RPL7, RPL7A, RPL8, RPL9, RPL9P7, RPL9P8, RPLP0, RPLP1, RPLP2, RPS10, RPS11, RPS12, RPS13, RPS14, RPS15, RPS15A, RPS16, RPS17, RPS18, RPS19, RPS2, RPS20, RPS21, RPS23, RPS24, RPS25, RPS26, RPS27, RPS28, RPS29, RPS3, RPS3A, RPS4X, RPS5, RPS6, RPS7, RPS8, RPS9, RPSA, UBA52
Small molecules (2): L-isoleucine; adenosine 5'-monophosphate

Pathway: Protein Synthesis: Isoleucine